# Pamidronate Action Pathway (SMP0000117, PW000273)

Organism: Homo sapiens
Category: Drug Action

## Steps
1. 2 Acetyl-CoA <=> Acetoacetyl-CoA + Coenzyme A; catalyst: Acetyl-CoA acetyltransferase, cytosolic (ACAT2); EC 2.3.1.9; in Cytoplasm
2. Water + Acetoacetyl-CoA + Acetyl-CoA => 3-Hydroxy-3-methylglutaryl-CoA + Coenzyme A; in Cytoplasm
3. 3-Hydroxy-3-methylglutaryl-CoA + NADPH => NADP + Mevalonic acid + Coenzyme A; catalyst: 3-hydroxy-3-methylglutaryl-coenzyme A reductase (HMGCR); EC 1.1.1.34; in Endoplasmic Reticulum
4. Adenosine triphosphate + Mevalonic acid => Mevalonic acid-5P + Adenosine diphosphate; catalyst: Mevalonate kinase (MVK); EC 2.7.1.36; in Cytoplasm
5. Adenosine triphosphate + Mevalonic acid-5P => (S)-5-Diphosphomevalonic acid + Adenosine diphosphate; catalyst: Phosphomevalonate kinase (PMVK); EC 2.7.4.2; in Peroxisome
6. Adenosine triphosphate + (S)-5-Diphosphomevalonic acid => Carbon dioxide + Isopentenyl pyrophosphate + Adenosine diphosphate + Phosphate; catalyst: Diphosphomevalonate decarboxylase (MVD); EC 4.1.1.33; in Cytoplasm
7. Isopentenyl pyrophosphate <=> Dimethylallylpyrophosphate; catalyst: Isopentenyl-diphosphate Delta-isomerase 1 (IDI1); EC 5.3.3.2; in Peroxisome
8. Dimethylallylpyrophosphate + Isopentenyl pyrophosphate => Geranyl-PP + Pyrophosphate; catalyst: Farnesyl pyrophosphate synthase (FDPS), Geranylgeranyl pyrophosphate synthase (GGPS1); in Cytoplasm
9. Isopentenyl pyrophosphate + Geranyl-PP => Farnesyl pyrophosphate + Pyrophosphate; catalyst: Geranylgeranyl pyrophosphate synthase (GGPS1), Farnesyl pyrophosphate synthase (FDPS); in Cytoplasm
10. 2 Farnesyl pyrophosphate + NADPH => Squalene + 2 Pyrophosphate + NADP; catalyst: Squalene synthase (FDFT1); EC 2.5.1.21; in Endoplasmic Reticulum Membrane
11. Oxygen + Squalene + NADPH => Water + (S)-2,3-Epoxysqualene + NADP; catalyst: Squalene monooxygenase (SQLE); EC 1.14.13.132; in Endoplasmic Reticulum Membrane
12. (S)-2,3-Epoxysqualene => Lanosterol; catalyst: Lanosterol synthase (LSS); EC 5.4.99.7; in Cytoplasm
13. Lanosterol + NADPH <=> 24,25-Dihydrolanosterol + NADP; catalyst: Delta(24)-sterol reductase (DHCR24); EC 1.3.1.72; in Endoplasmic Reticulum Membrane
14. Lanosterol + 3 Oxygen + 3 NADPH => 4 Water + Formic acid + 4,4-Dimethylcholesta-8,14,24-trienol + 3 NADP; catalyst: Lanosterol 14-alpha demethylase (CYP51A1); EC 1.14.13.70; in Endoplasmic Reticulum Membrane
15. NADPH + 4,4-Dimethylcholesta-8,14,24-trienol => 4,4-Dimethyl-5a-cholesta-8,24-dien-3-b-ol + NADP; catalyst: Delta(14)-sterol reductase (TM7SF2); EC 1.3.1.70; in Endoplasmic Reticulum Membrane
16. 4,4-Dimethyl-5a-cholesta-8,24-dien-3-b-ol + 3 Oxygen + 3 NADPH => 4 Water + 4a-Methylzymosterol-4-carboxylic acid + 3 NADP; catalyst: Methylsterol monooxygenase 1 (MSMO1); EC 1.14.13.72; in Endoplasmic Reticulum Membrane
17. 4a-Methylzymosterol-4-carboxylic acid + NADP => Carbon dioxide + NADPH + 3-Keto-4-methylzymosterol; catalyst: Sterol-4-alpha-carboxylate 3-dehydrogenase, decarboxylating (NSDHL); EC 1.1.1.170; in Endoplasmic Reticulum Membrane
18. NADPH + 3-Keto-4-methylzymosterol => 4a-Methylzymosterol + NADP; catalyst: 3-keto-steroid reductase (HSD17B7); in Endoplasmic Reticulum Membrane
19. 4a-Methylzymosterol => Zymosterol intermediate 2; spontaneous; in Cytoplasm
20. Zymosterol intermediate 2 + NADPH => 5a-Cholest-8-en-3b-ol + NADP; catalyst: Delta(24)-sterol reductase (DHCR24); EC 1.3.1.72; in Endoplasmic Reticulum Membrane
21. Zymosterol intermediate 2 => 5a-Cholesta-7,24-dien-3b-ol; catalyst: 3-beta-hydroxysteroid-Delta(8),Delta(7)-isomerase (EBP); EC 5.3.3.5; in Endoplasmic Reticulum Membrane
22. 5a-Cholesta-7,24-dien-3b-ol + NADPH <=> Lathosterol + NADP; catalyst: Delta(24)-sterol reductase (DHCR24); EC 1.3.1.72; in Endoplasmic Reticulum Membrane
23. Oxygen + Lathosterol + NADPH <=> 2 Water + 7-Dehydrocholesterol + NADP; catalyst: Lathosterol oxidase (SC5D); EC 1.14.21.6; in Endoplasmic Reticulum Membrane
24. 7-Dehydrocholesterol => Vitamin D3; spontaneous; in Cytoplasm
25. 7-Dehydrocholesterol => 8-Dehydrocholesterol; spontaneous; in Cytoplasm
26. NADPH + 7-Dehydrocholesterol => Cholesterol + NADP; catalyst: 3-beta-hydroxysteroid-Delta(8),Delta(7)-isomerase (EBP); EC 5.3.3.5; in Endoplasmic Reticulum Membrane
27. Cholesterol + Fatty acid => Water + Cholesterol Ester; catalyst: Sterol O-acyltransferase 1 (SOAT1) in Peroxisome, Lysosomal acid lipase/cholesteryl ester hydrolase (LIPA); EC 3.1.1.13; in Lysosome
28. Lathosterol => 5a-Cholest-8-en-3b-ol; catalyst: 3-beta-hydroxysteroid-Delta(8),Delta(7)-isomerase (EBP); EC 5.3.3.5; in Endoplasmic Reticulum Membrane
29. 5a-Cholesta-7,24-dien-3b-ol => 7-Dehydrodesmosterol; in Cytoplasm
30. 7-Dehydrodesmosterol + NADPH <=> 7-Dehydrocholesterol + NADP; catalyst: Delta(24)-sterol reductase (DHCR24); EC 1.3.1.72; in Endoplasmic Reticulum Membrane
31. 7-Dehydrodesmosterol => Desmosterol; in Cytoplasm
32. Desmosterol + NADPH <=> Cholesterol + NADP; catalyst: Delta(24)-sterol reductase (DHCR24); EC 1.3.1.72; in Endoplasmic Reticulum Membrane
33. 4,4-Dimethyl-5a-cholesta-8,24-dien-3-b-ol + NADPH => 4,4-Dimethyl-5a-cholesta-8-en-3b-ol + NADP; catalyst: Delta(24)-sterol reductase (DHCR24); EC 1.3.1.72; in Endoplasmic Reticulum Membrane

## Regulation
Inhibition (-): Pamidronate inhibition of Farnesyl pyrophosphate synthase; Farnesyl pyrophosphate synthase (FDPS) [Cytosol]; Pamidronate [Cytosol]

## Linked pathways
Butyrate Metabolism (SMP0000073) via Acetoacetyl-CoA; Valine, Leucine, and Isoleucine Degradation (SMP0000032) via Acetyl-CoA; Bile Acid Biosynthesis (SMP0000035) via Cholesterol; Fatty Acid Metabolism (SMP0000051) via Acetyl-CoA; Pamidronate inhibition of Farnesyl pyrophosphate synthase; Tryptophan Metabolism (SMP0000063) via Acetyl-CoA; Pyruvate Metabolism (SMP0000060) via Acetoacetyl-CoA, Acetyl-CoA; Steroidogenesis (SMP0000130) via Cholesterol

## Proteins
Squalene monooxygenase (SQLE, Q14534); Lysosomal acid lipase/cholesteryl ester hydrolase (LIPA, P38571); Sterol O-acyltransferase 1 (SOAT1, P35610); Acetyl-CoA acetyltransferase, cytosolic (ACAT2, Q9BWD1); Lanosterol 14-alpha demethylase (CYP51A1, Q16850); Sterol-4-alpha-carboxylate 3-dehydrogenase, decarboxylating (NSDHL, Q15738); Squalene synthase (FDFT1, P37268); Methylsterol monooxygenase 1 (MSMO1, Q15800); Delta(14)-sterol reductase (TM7SF2, O76062); Lathosterol oxidase (SC5D, O75845); Lanosterol synthase (LSS, P48449); 3-keto-steroid reductase (HSD17B7, P56937); Farnesyl pyrophosphate synthase (FDPS, P14324); Geranylgeranyl pyrophosphate synthase (GGPS1, O95749); Mevalonate kinase (MVK, Q03426); Isopentenyl-diphosphate Delta-isomerase 1 (IDI1, Q13907); 3-beta-hydroxysteroid-Delta(8),Delta(7)-isomerase (EBP, Q15125); Delta(24)-sterol reductase (DHCR24, Q15392); Phosphomevalonate kinase (PMVK, Q15126); Diphosphomevalonate decarboxylase (MVD, P53602); 3-hydroxy-3-methylglutaryl-coenzyme A reductase (HMGCR, P04035)

## Metabolites
(S)-2,3-Epoxysqualene; (S)-5-Diphosphomevalonic acid; 24,25-Dihydrolanosterol; 3-Hydroxy-3-methylglutaryl-CoA; 3-Keto-4-methylzymosterol; 4,4-Dimethyl-5a-cholesta-8,24-dien-3-b-ol; 4,4-Dimethyl-5a-cholesta-8-en-3b-ol; 4,4-Dimethylcholesta-8,14,24-trienol; 4a-Methylzymosterol; 4a-Methylzymosterol-4-carboxylic acid; 5a-Cholest-8-en-3b-ol; 5a-Cholesta-7,24-dien-3b-ol; 7-Dehydrocholesterol; 7-Dehydrodesmosterol; 8-Dehydrocholesterol; Acetoacetyl-CoA; Acetyl-CoA; Adenosine diphosphate; Adenosine triphosphate; Carbon dioxide; Cholesterol; Cholesterol Ester; Coenzyme A; Desmosterol; Dimethylallylpyrophosphate; Farnesyl pyrophosphate; Fatty acid; Formic acid; Geranyl-PP; Isopentenyl pyrophosphate; Lanosterol; Lathosterol; Mevalonic acid; Mevalonic acid-5P; NADP; NADPH; Oxygen; Pamidronate; Phosphate; Pyrophosphate; Squalene; Vitamin D3; Water; Zymosterol intermediate 2

## Description
Ibandronate (also named ibandronate sodium) is a type of medication that used to treat numbers of bone diseases because of its affinity for hydroxyapatite. Ibandronate targets farnesyl pyrophosphate (FPP) synthase by inhibiting the function of this enzyme in the mevalonate pathway, which prevent the biosynthesis of Geranyl-PP and farnesyl pyrophosphate. Geranyl-PP and farnesyl pyrophosphate are important for geranylgeranylation and farnesylation of GTPase signalling proteins. Lack of Geranyl-PP and farnesyl pyrophosphate will result in decreased rate of bond resorption and turnover as well as block the osteoclast activity, which lead to an increasing mass gain in bone (i.e. net gain in bone mass).

## References
PMID 12590887, PMID 1968462, PMID 7584026, PMID 14702039, PMID 7911016, PMID 14574404, PMID 1358203, PMID 7913309